Organism: Burkholderia vietnamiensis (strain G4 / LMG 22486) (Burkholderia cepacia (strain R1808))

Member: Elongation factor P, gene efp (Bcep1808_1060), UniProt A4JCR8
  Location: Cytoplasm
  Function: Involved in peptide bond synthesis. Stimulates efficient translation and peptide-bond synthesis on native or reconstituted 70S ribosomes in vitro. Probably functions indirectly by altering the affinity of the ribosome for aminoacyl-tRNA, thus increasing their reactivity as acceptors for peptidyl transferase.
  Evidence for the pathway: by sequence model

Pathway: polypeptide chain elongation (protein biosynthesis) in Burkholderia vietnamiensis (strain G4 / LMG 22486) (Burkholderia cepacia (strain R1808)).
